Ligands:
1. Approved drug: luspatercept (fusion protein, binding; pKd 10.1; human; PMID 24658078)

Target: growth/differentiation factor-11